EC 2.7.11.14: rhodopsin kinase (BRENDA) (part 4 of 4)

Protein in Enteroctopus dofleini: O97020 [Kikkawa 1998, Maeda 2003]
Natural substrates and products in Enteroctopus dofleini: ATP + rhodopsin -> ADP + phosphorhodopsin [Kikkawa 1998, Maeda 2003]
Substrates and products in Enteroctopus dofleini: ATP + rhodopsin -> ADP + phosphorhodopsin (substrates: octopus rhodopsin, rhodopsin-containing phospholipid vesicles) [Kikkawa 1998]; ATP + rhodopsin -> ADP + phosphorhodopsin (light-dependent phosphorylation) [Kikkawa 1998]; ATP + rhodopsin -> ADP + phosphorhodopsin (highly specific for photobleached rhodopsin) [Maeda 2003]
Metals and ions in Enteroctopus dofleini: Mg2+ [Kikkawa 1998, Maeda 2003]
Activators (+) in Enteroctopus dofleini: betagamma-subunit of a photoreceptor G protein (directly activates, 2.5fold) [Kikkawa 1998]; spermine (at low concentrations: up to 20% activation, inhibits at higher concentrations) [Kikkawa 1998]
Inhibitors (-) in Enteroctopus dofleini: Dextran sulfate (strong) [Kikkawa 1998]; heparin (potent inhibitor) [Kikkawa 1998]; mastoparan (potent inhibitor) [Kikkawa 1998]; polyanion (e.g. heparin, dextran sulfate, polyglutamic acid) [Kikkawa 1998]; polycation (e.g. polyamines or polylysine, potent inhibitor) [Kikkawa 1998]; Polyglutamic acid (weak) [Kikkawa 1998]; polylysine (potent inhibitor) [Kikkawa 1998]; spermidine (potent inhibitor) [Kikkawa 1998]; spermine (at higher concentrations, activates at low concentrations) [Kikkawa 1998]
Specific activity in Enteroctopus dofleini: 0.046 µmol/min/mg (pH 7.4, 15°C) [Kikkawa 1998]
Localisation in Enteroctopus dofleini: membrane (photoreceptor microvillar membranes, in both the soluble and membrane fractions) [Kikkawa 1998]; soluble (in both the soluble and membrane fractions) [Kikkawa 1998]
Source tissue in Enteroctopus dofleini: eye (retina) [Kikkawa 1998, Maeda 2003]; not in brain, optic lobe, testis, liver, muscle, salivary gland, skin [Kikkawa 1998]; retina (photoreceptor microvillar membranes) [Kikkawa 1998]; retina (retina-specific expression) [Kikkawa 1998, Maeda 2003]
Post-translational modification in Enteroctopus dofleini: not isoprenylated [Kikkawa 1998]
Subunits in Enteroctopus dofleini: x * 80000, SDS-PAGE, predicted from the ork gene sequence [Kikkawa 1998]
Molecular weight in Enteroctopus dofleini: amino acid sequence shows high degree of homology to beta-adrenergic receptor kinase primary structure [Kikkawa 1998]; 80000 Da (x * 80000, SDS-PAGE, predicted from the ork gene sequence) [Kikkawa 1998]
pH optimum in Enteroctopus dofleini: 7.4 [Kikkawa 1998]
Temperature optimum in Enteroctopus dofleini: 15 °C (assay at) [Kikkawa 1998]
Stability in Enteroctopus dofleini: ethylene glycol is used as stabilizer [Kikkawa 1998]
Organic solvents in Enteroctopus dofleini: Ethylene glycol (used as stabilizer) [Kikkawa 1998]
Cloning in Enteroctopus dofleini: ork gene encoding RK is cloned and sequenced [Kikkawa 1998]; GRK1 gene encodes a 689 amino acids protein [Maeda 2003]
Purification in Enteroctopus dofleini: 17.2fold [Kikkawa 1998]

Protein in Rattus norvegicus: Grk1 (Q63651) (Grk1 (Q63651): Sprague-Dawley rats) [Zhao 1997]; Grk1 (Q63651) [Tokumitsu 1995]; studied in [Senin 2002, Sokal 2001, Maeda 2003]; healthy and diabetic Sprague-Dawley rats [Kim 2005]
Natural substrates and products in Rattus norvegicus: ATP + rhodopsin -> ADP + phosphorylated rhodopsin [Zhao 1997]; ATP + rhodopsin -> ADP + phosphorhodopsin (involved in the inactivation of light-sensitive opsins in pineal, which contains a functional photoreceptive system) [Zhao 1997]; ATP + rhodopsin -> ADP + phosphorhodopsin [Senin 2002, Sokal 2001, Maeda 2003]; ATP + rhodopsin -> ADP + phosphorhodopsin (activity is increased in diabetes due to upregulation of the enzyme and downregulation of inhibitory recoverin and transducin) [Kim 2005]
Substrates and products in Rattus norvegicus: ATP + rhodopsin -> ADP + phosphorhodopsin (substrate of pineal RK: pineal rod opsin) [Zhao 1997]; ATP + rhodopsin -> ADP + phosphorhodopsin (substrate of pineal RK: pineal blue cone opsin) [Zhao 1997]; ATP + rhodopsin -> ADP + phosphorhodopsin [Kim 2005]
Cofactors in Rattus norvegicus: ATP [Kim 2005]
Metals and ions in Rattus norvegicus: Mg2+ [Zhao 1997, Senin 2002, Sokal 2001, Maeda 2003]
Inhibitors (-) in Rattus norvegicus: recoverin (inhibits the enzyme, recoverin expression is reduced in diabetic rat retina) [Kim 2005]; Transducin (inhibits the enzyme, recoverin expression is reduced in diabetic rat retina) [Kim 2005]
Localisation in Rattus norvegicus: membrane [Kim 2005]
Source tissue in Rattus norvegicus: eye (retina) [Zhao 1997]; pineal gland (adult, expression of RK) [Zhao 1997]; retina [Zhao 1997]; pineal gland [Sokal 2001]; pineal gland (GRK1 expression) [Maeda 2003]; photoreceptor [Kim 2005]; retina (of healthy and diabetic Sprague-Dawley rats, expression of the enzyme is increased in the diabetic retina) [Kim 2005]; retinal rod (outer segment) [Kim 2005]
Post-translational modification in Rattus norvegicus: side-chain modification (incorporation of a farnesyl moiety at the C-terminal cysteine residue of the mature protein) [Senin 2002]; side-chain modification [Maeda 2003]
Cloning in Rattus norvegicus: cDNA encoding RK is cloned from pineal gland and retina, amino acid sequence [Zhao 1997]
Purification in Rattus norvegicus: partial [Sokal 2001]
Names used in Rattus norvegicus: rhodopsin kinase [Zhao 1997, Tokumitsu 1995]; RK [Kim 2005]

Protein in Doryteuthis pealeii: squid [Mayeenuddin 2003]; Q9N2R0 (squid) [Maeda 2003]; studied in [Swardfager 2007]
Natural substrates and products in Doryteuthis pealeii: ATP + arrestin -> ADP + phosphoarrestin (phosphorylation of arrestin in the presence of Ca2+, occurs only after photoactivation in vivo, dual role of RK in the inactivation of the squid visual system) [Mayeenuddin 2003]; ATP + rhodopsin -> ADP + phosphorhodopsin (dual role of RK in the inactivation of the squid visual system) [Mayeenuddin 2003]; ATP + rhodopsin -> ADP + phosphorhodopsin [Maeda 2003]; ATP + arrestin -> ADP + phospho-arrestin (the enzyme interacts with the squid visual arrestin, arrestin binding to photoactivated rhodopsin is a key mechanism of desensitization, overview) [Swardfager 2007]; ATP + rhodopsin -> ADP + phospho-rhodopsin [Swardfager 2007]
Substrates and products in Doryteuthis pealeii: ATP + arrestin -> ADP + phosphoarrestin (phosphorylation of arrestin in the presence of Ca2+, Ca2+ may facilitate arrestin-binding to RK) [Mayeenuddin 2003]; ATP + rhodopsin -> ADP + phosphorhodopsin (rhodopsin of rhabdomeric membranes) [Mayeenuddin 2003]; ATP + rhodopsin -> ADP + phosphorhodopsin (highly specific for photobleached rhodopsin) [Maeda 2003]; ATP + arrestin -> ADP + phospho-arrestin [Swardfager 2007]
Cofactors in Doryteuthis pealeii: ATP [Swardfager 2007]
Metals and ions in Doryteuthis pealeii: Ca2+ (Ca2+-dependent phosphorylation of arrestin, Ca2+ concentrations above 0.0025 mM free Ca2+ stimulate, maximal at 0.05 mM Ca2+, Ca2+ may facilitate arrestin-binding to RK, phosphorylation of rhodopsin is not Ca2+-dependent) [Mayeenuddin 2003]; Mg2+ [Mayeenuddin 2003, Maeda 2003, Swardfager 2007]; Ca2+ (enzyme activity requires light-activation, Ca2+ and membranes) [Swardfager 2007]
Activators (+) in Doryteuthis pealeii: enzyme activity requires light-activation, Ca2+ and membranes [Swardfager 2007]
Localisation in Doryteuthis pealeii: membrane (also found associated with the rhabdomeric membranes) [Mayeenuddin 2003]; soluble (in the soluble fraction of eye homogenates) [Mayeenuddin 2003]
Source tissue in Doryteuthis pealeii: eye [Mayeenuddin 2003, Swardfager 2007]; eye (retina) [Maeda 2003]; retina (retina-specific expression) [Maeda 2003]
pH optimum in Doryteuthis pealeii: 8 (assay at) [Swardfager 2007]
Temperature optimum in Doryteuthis pealeii: 26 °C (assay at) [Swardfager 2007]
Cloning in Doryteuthis pealeii: GRK1 gene encodes a 689 amino acids protein [Maeda 2003]
Names used in Doryteuthis pealeii: the enzyme belongs to the G protein-coupled receptor kinase family [Swardfager 2007]; SQRK [Swardfager 2007]

Protein in Musca domestica: fly [Doza 1992]
Natural substrates and products in Musca domestica: ATP + rhodopsin -> ADP + phosphorhodopsin (localization of enzyme enables it to quench immediately the activated form of the photopigment) [Doza 1992]
Substrates and products in Musca domestica: ATP + Ac-RRRAAAAASAAA-NH2 -> ADP + Ac-RRRAAAAApSAAA-NH2 (synthetic peptide substrate) [Doza 1992]; ATP + rhodopsin -> ADP + phosphorhodopsin (light-dependent phosphorylation) [Doza 1992]; ATP + rhodopsin -> ADP + phosphorhodopsin (phosphorylates rhodopsin from Musca domestica, Lucilia cuprina and Drosophila melanogaster) [Doza 1992]; ATP + rhodopsin -> ADP + phosphorhodopsin (preferred substrate: light-activated form of rhodopsin, i.e. metarhodopsin II) [Doza 1992]; ATP + rhodopsin -> ADP + phosphorhodopsin (binds tightly to its substrate metarhodopsin and partially dissociates from rhodopsin) [Doza 1992]; almost inactive toward histone [Doza 1992]
Metals and ions in Musca domestica: Mg2+ (requirement) [Doza 1992]
Inhibitors (-) in Musca domestica: arrestin (competes for binding to rhodopsin) [Doza 1992]; G-protein (competes for binding to rhodopsin) [Doza 1992]; heparin (potent inhibitor) [Doza 1992]; not: protein inhibitor of cAMP-dependent protein kinase [Doza 1992]; Urea [Doza 1992]
KM in Musca domestica: 0.009 mM for ATP (pH 7.5, 20°C) [Doza 1992]
Localisation in Musca domestica: membrane (membrane-bound) [Doza 1992]; membrane (enzyme is released from rhodopsin-containing eye membranes) [Doza 1992]
Source tissue in Musca domestica: eye (eye-specific, not in brain or abdomen) [Doza 1992]
Post-translational modification in Musca domestica: enzyme may be posttranslationally modified [Doza 1992]
pH optimum in Musca domestica: 7.5 (assay at) [Doza 1992]
Temperature optimum in Musca domestica: 20 °C (assay at) [Doza 1992]
Storage in Musca domestica: -70°C, at least 3 months, stable [Doza 1992]
Purification in Musca domestica: partial, 55fold [Doza 1992]

Protein in Drosophila melanogaster: Gprk1 (P32865) [Cassill 1991]; gene gprk1 [Lee 2004]
Natural substrates and products in Drosophila melanogaster: ATP + rhodopsin 1 -> ADP + phosphorhodopsin 1 [Lee 2004]
Cofactors in Drosophila melanogaster: ATP [Lee 2004]
Metals and ions in Drosophila melanogaster: Mg2+ [Lee 2004]
Activators (+) in Drosophila melanogaster: G-protein (dependent on) [Lee 2004]
Specific activity in Drosophila melanogaster: assay at dark [Lee 2004]
Localisation in Drosophila melanogaster: membrane [Lee 2004]
Source tissue in Drosophila melanogaster: eye (adult) [Lee 2004]; head [Lee 2004]; photoreceptor (most GPRK1 in the eye) [Lee 2004]
Variants in Drosophila melanogaster: K220R (site-directed mutagenesis, ATP binding site mutation, inactive mutant) [Lee 2004]
pH optimum in Drosophila melanogaster: 7.5 (assay at) [Lee 2004]
Temperature optimum in Drosophila melanogaster: 25 °C (assay at) [Lee 2004]
Cloning in Drosophila melanogaster: overexpression of myc-tagged wild-type and K220R mutant enzyme fused to heat shock inducible promotors in photoreceptor cells of flies, cells overexpressing the wild-type enzyme show increased phosphorhodopsin content after heat shock activation [Lee 2004]
Names used in Drosophila melanogaster: G protein-coupled receptor kinase 1 [Cassill 1991]; G-protein coupled receptor kinase [Lee 2004]; GPRK1 [Lee 2004]; GRK1 [Lee 2004]; GRK7 [Lee 2004]; RK [Lee 2004]

Protein in Gallus gallus: GRK1 (O73685) [Zhao 1999, Zhao 1998, Maeda 2003]
Natural substrates and products in Gallus gallus: ATP + rhodopsin -> ADP + phosphorhodopsin (important enzyme of phototransduction) [Zhao 1999, Zhao 1998]; ATP + rhodopsin -> ADP + phosphorhodopsin (light-dependent initiating of deactivation of rhodopsin) [Zhao 1999, Zhao 1998]; ATP + rhodopsin -> ADP + phosphorhodopsin [Maeda 2003]
Substrates and products in Gallus gallus: ATP + rhodopsin -> ADP + phosphorhodopsin (phosphorylates bovine rhodopsin) [Zhao 1999]; ATP + rhodopsin -> ADP + phosphorhodopsin (highly specific for photobleached rhodopsin) [Zhao 1999, Zhao 1998, Maeda 2003]
Metals and ions in Gallus gallus: Mg2+ [Zhao 1999, Zhao 1998, Maeda 2003]
Source tissue in Gallus gallus: eye (retina) [Zhao 1999, Zhao 1998, Maeda 2003]; pineal gland (young and adult) [Zhao 1999]; pineal gland (expression of retinal GRK1) [Zhao 1999, Zhao 1998]; retina (in rod and cone photoreceptors) [Zhao 1999, Zhao 1998, Maeda 2003]; retina (cone-dominant retina) [Zhao 1999, Zhao 1998]; pineal gland [Maeda 2003]
Post-translational modification in Gallus gallus: side-chain modification (GRK1 contains a C-terminal consensus sequence for geranylgeranylation) [Zhao 1999]; side-chain modification (GRK1 is geranylgeranylated ex vivo) [Maeda 2003]
Subunits in Gallus gallus: x * about 61000, SDS-PAGE [Zhao 1999]
Cloning in Gallus gallus: GRK1 from retina and pineal gland is cloned and sequenced [Zhao 1999]; cloning of one GRK1 from cone-dominant retina [Zhao 1998]
Purification in Gallus gallus: from whole retina [Zhao 1999]

Protein in Ovis sp.: studied in [McCarthy 2002]
Natural substrates and products in Ovis sp.: ATP + rhodopsin -> ADP + phosphorhodopsin [McCarthy 2002]
Substrates and products in Ovis sp.: ATP + 338-SKTETSQVAPA-348 -> ? (peptide containing the last 11 amino acids of the C-terminal of bovine rhodopsin) [McCarthy 2002]; ATP + 338-SKTETSQVAPA-348 -> ? (only in the presence of photoactivated rhodopsin, which activates RK for peptide phosphorylation, also activated by metarhodopsin III, but not by opsin, up to 60% of the rate with photoactivated rhodopsin, light-dependent phosphorylation) [McCarthy 2002]; ATP + rhodopsin -> ADP + phosphorhodopsin (4 mol phosphate/mol rhodopsin) [McCarthy 2002]; ATP + rhodopsin -> ADP + phosphorhodopsin (substrates: metarhodopsin II and III) [McCarthy 2002]; ATP + rhodopsin -> ADP + phosphorhodopsin (light-dependent phosphorylation) [McCarthy 2002]; ATP + rhodopsin -> ADP + phosphorhodopsin (highly specific for photobleached rhodopsin) [McCarthy 2002]; ATP + rhodopsin -> ADP + phosphorhodopsin (RK normally exists in an inactive resting state and is only activated following interaction with photoactivated rhodopsin) [McCarthy 2002]; ATP + rhodopsin -> ADP + phosphorhodopsin (high-gain phosphorylation of rhodopsin) [McCarthy 2002]; not: apoprotein opsin [McCarthy 2002]
Metals and ions in Ovis sp.: Mg2+ [McCarthy 2002]
Activators (+) in Ovis sp.: activation of RK by metarhodopsin II and III, their phosphorylated derivatives, all the derivatives of opsin, which contain the Schiff base linkage with the all-trans-retinylidene moiety, but not opsin [McCarthy 2002]; rhodopsin (RK normally exists in an inactive resting state and is only activated following interaction with photoactivated rhodopsin) [McCarthy 2002]; rhodopsin (metarhodopsin II and III, or their phosphorylated derivatives activate) [McCarthy 2002]
Temperature optimum in Ovis sp.: 20 °C (assay at) [McCarthy 2002]; 37 °C (assay at) [McCarthy 2002]

Protein in Lithobates pipiens: studied in [Shichi 1978]
Natural substrates and products in Lithobates pipiens: ATP + rhodopsin -> ADP + phosphorhodopsin (enzyme in vivo is probably inactive in the dark, but is almost fully activated in the light) [Shichi 1978]
Substrates and products in Lithobates pipiens: ATP + rhodopsin => ADP + phosphorhodopsin (phosphorylates rhodopsin in the disc-membrane) [Shichi 1978]; ATP + rhodopsin => ADP + phosphorhodopsin (highly specific for rhodopsin) [Shichi 1978]; not: casein, phosvitin, histones [Shichi 1978]
Metals and ions in Lithobates pipiens: Mg2+ (requirement) [Shichi 1978]
Localisation in Lithobates pipiens: membrane (membrane-bound) [Shichi 1978]; membrane (phosphorylation occurs preferentially in newly formed discs) [Shichi 1978]; membrane (rod membranes) [Shichi 1978]
Source tissue in Lithobates pipiens: eye (retina) [Shichi 1978]; eye (dark-adapted) [Shichi 1978]; retina (rod cell outer segment) [Shichi 1978]; retina (from dark-adapted eyes) [Shichi 1978]
Temperature optimum in Lithobates pipiens: 37 °C (assay at) [Shichi 1978]

Protein in Lithobates catesbeianus: studied in [Torisawa 2008]
Natural substrates and products in Lithobates catesbeianus: ATP + rhodopsin -> ADP + phosphorhodopsin (GRK1 is a visual pigment kinase in rods and is essential for inactivation of light-activated rhodopsin) [Torisawa 2008]
Substrates and products in Lithobates catesbeianus: ATP + rhodopsin -> ADP + phosphorhodopsin [Torisawa 2008]
Cofactors in Lithobates catesbeianus: ATP [Torisawa 2008]
Metals and ions in Lithobates catesbeianus: Ca2+ (GRK1 activity is inhibited by binding of the Ca2+-bound form of S-modulin/recoverin) [Torisawa 2008]; Mg2+ [Torisawa 2008]
Inhibitors (-) in Lithobates catesbeianus: GRK1 peptides (bovine commercial preparation, inhibition analysis of enzyme binding to S-modulin, overview) [Torisawa 2008]; S-modulin/recoverin (recombinant myristoylated S-modulin overexpressed in Escherichia coli, GRK1 activity is inhibited by binding of the Ca2+-bound form of S-modulin/recoverin, determination of the binding site by peptide mapping, binding involves Leu6, Asn12, and Tyr15, mutation of these residues reduces the inhibition significantly, inhibition mechanism, overview) [Torisawa 2008]
Localisation in Lithobates catesbeianus: membrane [Torisawa 2008]
Source tissue in Lithobates catesbeianus: retinal rod [Torisawa 2008]
pH optimum in Lithobates catesbeianus: 7.5 (assay at) [Torisawa 2008]
Temperature optimum in Lithobates catesbeianus: 22 °C (assay at room temperature) [Torisawa 2008]
Names used in Lithobates catesbeianus: GRK1 [Torisawa 2008]

Protein in Mammalia: studied in [Kemp 1994]
Natural substrates and products in Mammalia: ATP + a protein -> ADP + a phosphoprotein [Kemp 1994]
Substrates and products in Mammalia: ATP + a protein -> ADP + a phosphoprotein (the phosphorylase kinase phosphorylates proteins and proteolytic fragments thereof, phosphorylation of multiple residues in the substrate sequence) [Kemp 1994]; substrate specificity, the enzyme depends on basic residues for substrate recognition, the residues at the substrate phosphorylation site greatly influence the enzyme activity, autoregulation by a pseudosubstrate mechanism, overview [Kemp 1994]
Cofactors in Mammalia: ATP [Kemp 1994]
Metals and ions in Mammalia: Mg2+ [Kemp 1994]
Activators (+) in Mammalia: autoregulation by a pseudosubstrate mechanism, overview [Kemp 1994]
Inhibitors (-) in Mammalia: autoregulation by a pseudosubstrate mechanism, overview [Kemp 1994]
Post-translational modification in Mammalia: phosphoprotein (autophosphorylation, the site often depends more on structure than on primary sequence) [Kemp 1994]

Protein in Oryzias latipes: studied in [Maeda 2003]
Natural substrates and products in Oryzias latipes: ATP + rhodopsin -> ADP + phosphorhodopsin [Maeda 2003]
Metals and ions in Oryzias latipes: Mg2+ [Maeda 2003]
Source tissue in Oryzias latipes: eye (retina) [Maeda 2003]; retina (expressed exclusively in rods) [Maeda 2003]
Cloning in Oryzias latipes: GRK1 is cloned [Maeda 2003]

Protein in Mus musculus C57/BL6J: C57BL/6J mice [Zhu 2003]
Natural substrates and products in Mus musculus C57/BL6J: ATP + M opsin -> ADP + phosphorylated m opsin (M opsin binds to cone arrestin during cone phototransduction in the retina) [Zhu 2003]; ATP + S opsin -> ADP + phosphorylated S opsin (S opsin binds to cone arrestin during cone phototransduction in the retina) [Zhu 2003]; analysis of the deactivation of the cone phototransduction cascade in mouse retina and the role of GRK1, GRK1-dependent phosphorylation of cone opsins and binding to cone arrestin leads to association of cone arrestins to the membrane in a light-dependent manner [Zhu 2003]
Substrates and products in Mus musculus C57/BL6J: ATP + M cone opsin -> ADP + phosphorylated M cone opsin (light-dependent, multi-site phosphorylation) [Zhu 2003]; ATP + S cone opsin -> ADP + phosphorylated S cone opsin (light-dependent, multi-site phosphorylation) [Zhu 2003]

References:
[Kemp 1994] Kemp, B.E.; Parker, M.W.; Hu, S.; Tiganis, T.; House, C. Substrate and pseudosubstrate interactions with protein kinases: determinants of specificity (1994), Trends Biochem. Sci., 19, 440-444.
[Zhao 1997] Zhao, X.; Haeseleer, F.; Fariss, R.N.; Huang, J.; Baehr, W.; Milam, A.H.; Palczewski, K. Molecular cloning and localization of rhodopsin kinase in the mammalian pineal (1997), Vis. Neurosci., 14, 225-232.
[Tokumitsu 1995] Tokumitsu, H.; Enslen, H.; Soderling, T.R. Characterization of a Ca2+/calmodulin-dependent protein kinase cascade. Molecular cloning and expression of calcium/calmodulin-dependent protein kinase kinase (1995), J. Biol. Chem., 270, 19320-19324.
[Cassill 1991] Cassill, J.A.; Whitney, M.; Joazeiro, C.A.; Becker, A.; Zuker, C.S. Isolation of Drosophila genes encoding G protein-coupled receptor kinases (1991), Proc. Natl. Acad. Sci. USA, 88, 11067-11070.
[Shichi 1978] Shichi, H.; Somers, R.L. Light-dependent phosphorylation of rhodopsin. Purification and properties of rhodopsin kinase (1978), J. Biol. Chem., 253, 7040-7046.
[Doza 1992] Doza, Y.N.; Minke, B.; Chorev, M.; Selinger, Z. Characterization of fly rhodopsin kinase (1992), Eur. J. Biochem., 209, 1035-1040.
[Mayeenuddin 2003] Mayeenuddin, L.H.; Mitchell, J. Squid visual arrestin: cDNA cloning and calcium-dependent phosphorylation by rhodopsin kinase (SQRK) (2003), J. Neurochem., 85, 592-600.
[Senin 2002] Senin, I.I.; Koch, K.W.; Akhtar, M.; Philippov, P.P. Ca2+-dependent control of rhodopsin phosphorylation: Recoverin and rhodopsin kinase (2002), Adv. Exp. Med. Biol., 514, 69-99.
[Sokal 2001] Sokal, I.; Pulvermüller, A.; Buczylko, J.; Hofmann, K.P.; Palczewski, K. Rhodopsin and its kinase (2001), Methods Enzymol., 343, 578-600.
[McCarthy 2002] McCarthy, N.E.M.; Akhtar, M. Activation of rhodopsin kinase (2002), Biochem. J., 363, 359-364.
[Zhao 1999] Zhao, X.; Yokoyama, K.; Whitten, M.E.; Huang, J.; Gelb, M.H.; Palczewski, K. A novel form of rhodopsin kinase from chicken retina and pineal gland (1999), FEBS Lett., 454, 115-121.
[Zhao 1998] Zhao, X.; Huang, J.; Khani, S.C.; Palczewski, K. Molecular forms of human rhodopsin kinase (GRK1) (1998), J. Biol. Chem., 273, 5124-5131.
[Kikkawa 1998] Kikkawa, S.; Yoshida, N.; Nakagawa, M.; Iwasa, T.; Tsuda, M. A novel rhodopsin kinase in Octopus photoreceptor possesses a pleckstrin homology domain and is activated by G protein betagamma-subunits (1998), J. Biol. Chem., 273, 7441-7447.
[Maeda 2003] Maeda, T.; Imanishi, Y.; Palczewski, K. Rhodopsin phosphorylation: 30 years later (2003), Prog. Retin. Eye Res., 22, 417-434.
[Kim 2005] Kim, Y.H.; Kim, Y.S.; Noh, H.S.; Kang, S.S.; Cheon, E.W.; Park, S.K.; Lee, B.J.; Choi, W.S.; Cho, G.J. Changes in rhodopsin kinase and transducin in the rat retina in early-stage diabetes (2005), Exp. Eye Res., 80, 753-760.
[Zhu 2003] Zhu, X.; Brown, B.; Li, A.; Mears, A.J.; Swaroop, A.; Craft, C.M. GRK1-dependent phosphorylation of S and M opsins and their binding to cone arrestin during cone phototransduction in the mouse retina (2003), J. Neurosci., 23, 6152-6160.
[Lee 2004] Lee, S.J.; Xu, H.; Montell, C. Rhodopsin kinase activity modulates the amplitude of the visual response in Drosophila (2004), Proc. Natl. Acad. Sci. USA, 101, 11874-11879.
[Swardfager 2007] Swardfager, W.; Mitchell, J. Purification of visual arrestin from squid photoreceptors and characterization of arrestin interaction with rhodopsin and rhodopsin kinase (2007), J. Neurochem., 101, 223-231.
[Torisawa 2008] Torisawa, A.; Arinobu, D.; Tachibanaki, S.; Kawamura, S. Amino acid residues in GRK1/GRK7 responsible for interaction with S-modulin/recoverin (2008), Photochem. Photobiol., 84, 823-830.